Organism: Saccharomyces cerevisiae S288C
Assembly: Heterodimer

Components:
- RVS161 (Reduced viability upon starvation protein 161, UniProt P25343), 1 copy
- RVS167 (Reduced viability upon starvation protein 167, UniProt P39743), 1 copy

Evidence: physical interaction evidence used in manual assertion (ECO:0000353); intact:EBI-2607628

Complex: RVS161-RVS167 amphiphysin complex
Complex Portal accession: CPX-1335
Also called: Rvs161p-Rvs167p complex

Binds to membranes and promote the membrane curvature required for endocytosis and also potentially membrane scission at the sites of endocytosis. The BAR domains present in both proteins form helical structures at the neck of the invaginating plasma membrane. Functions with INP52 (P50942) to promote scission of the vesicle. The complex appears to protect the PI(4,5)P2 in the vesicle neck resulting in differential hydrolysis by INP52 to generate a lipid phase boundary. This leads to a mechanochemical interfacial force, driving membrane scission. In growing yeast cells, the complexes localize to cortical actin patches, which are sites of endocytosis.

Properties: Obligate heterodimer.

Gene Ontology: actin cortical patch (GO:0030479); lipid tube assembly (GO:0060988); Rvs161p-Rvs167p complex (GO:1990528); actin binding (GO:0003779); plasma membrane tubulation (GO:0097320); regulation of endocytosis (GO:0030100)